Organism: Saccharomyces cerevisiae S288C
Source: CYC2008 curated catalogue

Subunits:
COQ3
COQ4

Method: Affinity Capture-Western,Co-purification
References: PMID 15792955

Complex: Q-biosynthetic Coq polypeptide complex